MNXR167466: reaction in the MetaNetX namespace

Reaction: 1,2,3-tri-(9Z-octadecenoyl)-glycerol (MNXM1107758) + CoA (MNXM727276) = 1,3-di-(9Z-octadecenoyl)-glycerol (MNXM124515) + (9Z)-octadecenoyl-CoA (MNXM1364155)
Mass and charge balanced.

The same reaction in each source database:
- Rhea 38435: 1,3-di-(9Z-octadecenoyl)-glycerol + (9Z)-octadecenoyl-CoA = 1,2,3-tri-(9Z-octadecenoyl)-glycerol + CoA
